ITGA5: innate immunity interactions
Curated in InnateDB. Organism: Homo sapiens.

- ITGA5 interacts with CD40LG (physical association; CD40LG dna). solid phase assay, PMID 17182621
- ITGA5 interacts with CXCR4 (physical association). anti bait coimmunoprecipitation, T cell, T-lymphocyte cell line, PMID 17077324
- ITGA5 interacts with EGR1 (physical association; ITGA5 dna). chromatin immunoprecipitation assay, prostate cancer cell line, PMID 19032775
- ITGA5 interacts with LGALS8 (physical association). pull down, eye, PMID 18849583; pull down, T cell, T-lymphocyte cell line, PMID 16368432; pull down, T cell, T-lymphocyte cell line, PMID 18024965
- LGALS9 interacts with ITGA5 (physical association). pull down, T cell, T-lymphocyte cell line, PMID 18024965